RAB36: pathway-derived functional interactions
Reactome functional interaction network. Organism: Homo sapiens.

RAB36 is functionally linked, without direction, to [same complex, shared input] COG1, COG2, COG3, COG4, COG5, COG6, COG7, COG8.